A tailoring enzyme of natural product biosynthesis.

Organism: Streptomyces arenae
Cluster: pentalenolactone (MIBiG BGC0000653)

Reaction 1: oxidation. Catalyzes the flavin-dependent Baeyer-Villiger oxidation in the biosynthesis of pentalenolactone antibiotic
  C[C@@H]1C(=O)C[C@H]2C(C(=O)O)=CC3CC(C)(C)C[C@]312 => C[C@@H]1C(=O)OC[C@H]2C(C(=O)O)=CC3CC(C)(C)C[C@]312 (Converts 1-deoxy-11-oxopentalenic acid to pentalenolactone D) [intermediate]
  reaction SMARTS: [#6:1]/[#6@:2]1-[#6@@:18]23-[#6@:6](-[#6:7](=[#6:11]-[#6:12]-2-[#6:13]-[#6:14](-[#6:17]/3)(-[#6:16])-[#6:15])-[#6:8](-[#8:10])=[#8:9])\[#6:5]-[#6:3]-1=[#8:4]>>[#6:1]/[#6@:2]1-[#6@@:18]23-[#6@:6](-[#6:7](=[#6:11]-[#6:12]-2-[#6:13]-[#6:14](-[#6:17]/3)(-[#6:15])-[#6:16])-[#6:8](-[#8:10])=[#8:9])\[#6:5]-[#8]-[#6:3]-1=[#8:4]
  Rhea 34635, EC 1.14.13.170
  evidence: In vitro assay, Knock-out studies; doi:10.1021/bi1019786

References: doi:10.1021/bi1019786

The enzyme is PntE, Baeyer-Villiger monooxygenase (MITE MITE0000057; uniprot E3VWI7, genpept ADO85575.1).